RHEA:30439: N-acetylmuramoyl-L-alanyl-D-glutamyl-L-lysyl-(N(6)-glycyl)-D-alanyl-D-alanine-diphosphoundecaprenyl-N-acetylglucosamine:glycine glycyltransferase

Enzyme classification: EC 2.3.2.17, N-acetylmuramoyl-L-alanyl-D-glutamyl-L-lysyl-(N(6)-glycyl)-D-alanyl-D-alanine-diphosphoundecaprenyl-N-acetylglucosamine:glycine glycyltransferase
Equation: beta-D-GlcNAc-(1->4)-Mur2Ac(oyl-L-Ala-D-isoglutaminyl-L-Lys-(N(6)-Gly)-D-Ala-D-Ala)-di-trans,octa-cis-undecaprenyl diphosphate + 2 glycyl-tRNA(Gly) = MurNAc-L-Ala-D-isoglutaminyl-L-Lys-(N(6)-tri-Gly)-D-Ala-D-Ala-diphospho-di-trans,octa-cis-undecaprenyl-GlcNAc + 2 tRNA(Gly) + 2 H(+)
Left side:
- beta-D-GlcNAc-(1->4)-Mur2Ac(oyl-L-Ala-D-isoglutaminyl-L-Lys-(N(6)-Gly)-D-Ala-D-Ala)-di-trans,octa-cis-undecaprenyl diphosphate [undecaprenyldiphospho-N-acetyl-(N-acetylglucosaminyl)muramoyl-L-alanyl-D-isoglutaminyl-(glycyl)-L-lysyl-D-alanyl-D-alanine(2−)]: CHEBI:62234; formula C96H158N10O26P2, charge -2; SMILES CC(=O)N[C@H]1[C@H](O[C@H]2[C@H](O[C@H](C)C(=O)N[C@@H](C)C(=O)N[C@H](CCC(=O)N[C@@H](CCCCNC(=O)C[NH3+])C(=O)N[C@H](C)C(=O)N[C@H](C)C(=O)[O-])C(N)=O)[C@@H](NC(C)=O)[C@@H](OP(=O)([O-])OP(=O)([O-])OC/C=C(/C)CC/C=C(/C)CC/C=C(/C)CC/C=C(/C)CC/C=C(/C)CC/C=C(/C)CC/C=C(/C)CC/C=C(/C)CC/C=C(\C)CC/C=C(\C)CCC=C(C)C)O[C@@H]2CO)O[C@H](CO)[C@@H](O)[C@@H]1O
- 2 x glycyl-tRNA(Gly): GENERIC:9683; reactive part 3'-glycyladenylyl group (CHEBI:78522)
Right side:
- MurNAc-L-Ala-D-isoglutaminyl-L-Lys-(N(6)-tri-Gly)-D-Ala-D-Ala-diphospho-di-trans,octa-cis-undecaprenyl-GlcNAc [undecaprenyldiphospho-N-acetyl-(N-acetylglucosaminyl)muramoyl-L-alanyl-D-isoglutaminyl-(glycyl)3-L-lysyl-D-alanyl-D-alanine(2−)]: CHEBI:62235; formula C100H164N12O28P2, charge -2; SMILES CC(=O)N[C@H]1[C@H](O[C@H]2[C@H](O[C@H](C)C(=O)N[C@@H](C)C(=O)N[C@H](CCC(=O)N[C@@H](CCCCNC(=O)CNC(=O)CNC(=O)C[NH3+])C(=O)N[C@H](C)C(=O)N[C@H](C)C(=O)[O-])C(N)=O)[C@@H](NC(C)=O)[C@@H](OP(=O)([O-])OP(=O)([O-])OC/C=C(/C)CC/C=C(/C)CC/C=C(/C)CC/C=C(/C)CC/C=C(/C)CC/C=C(/C)CC/C=C(/C)CC/C=C(/C)CC/C=C(\C)CC/C=C(\C)CCC=C(C)C)O[C@@H]2CO)O[C@H](CO)[C@@H](O)[C@@H]1O
- 2 x tRNA(Gly): GENERIC:9664; reactive part AMP 3'-end residue (CHEBI:78442)
- 2 x H(+) [hydron]: CHEBI:15378; formula H, charge 1; SMILES [H+]
Reaction SMILES (left to right): CC(=O)N[C@H]1[C@H](O[C@H]2[C@H](O[C@H](C)C(=O)N[C@@H](C)C(=O)N[C@H](CCC(=O)N[C@@H](CCCCNC(=O)C[NH3+])C(=O)N[C@H](C)C(=O)N[C@H](C)C(=O)[O-])C(N)=O)[C@@H](NC(C)=O)[C@@H](OP(=O)([O-])OP(=O)([O-])OC/C=C(/C)CC/C=C(/C)CC/C=C(/C)CC/C=C(/C)CC/C=C(/C)CC/C=C(/C)CC/C=C(/C)CC/C=C(/C)CC/C=C(\C)CC/C=C(\C)CCC=C(C)C)O[C@@H]2CO)O[C@H](CO)[C@@H](O)[C@@H]1O.*P(=O)([O-])OC[C@H]1O[C@@H](N2C=NC3=C(N)N=CN=C32)[C@H](O)[C@@H]1OC(=O)C[NH3+].*P(=O)([O-])OC[C@H]1O[C@@H](N2C=NC3=C(N)N=CN=C32)[C@H](O)[C@@H]1OC(=O)C[NH3+]>>CC(=O)N[C@H]1[C@H](O[C@H]2[C@H](O[C@H](C)C(=O)N[C@@H](C)C(=O)N[C@H](CCC(=O)N[C@@H](CCCCNC(=O)CNC(=O)CNC(=O)C[NH3+])C(=O)N[C@H](C)C(=O)N[C@H](C)C(=O)[O-])C(N)=O)[C@@H](NC(C)=O)[C@@H](OP(=O)([O-])OP(=O)([O-])OC/C=C(/C)CC/C=C(/C)CC/C=C(/C)CC/C=C(/C)CC/C=C(/C)CC/C=C(/C)CC/C=C(/C)CC/C=C(/C)CC/C=C(\C)CC/C=C(\C)CCC=C(C)C)O[C@@H]2CO)O[C@H](CO)[C@@H](O)[C@@H]1O.*P(=O)([O-])OC[C@H]1O[C@@H](N2C=NC3=C(N)N=CN=C32)[C@H](O)[C@@H]1O.*P(=O)([O-])OC[C@H]1O[C@@H](N2C=NC3=C(N)N=CN=C32)[C@H](O)[C@@H]1O.[H+].[H+]
Status: approved, chemically balanced.
Cross-references: MetaCyc RXN-11296; KEGG R08777

Enzymes curated in Swiss-Prot (12 proteins, 12 organisms):
- Staphylococcus aureus (strain NCTC 8325 / PS 47): femA, Aminoacyltransferase FemA (Q2FYR2; experimental; PMID:15228543)
- Staphylococcus aureus: femA, Aminoacyltransferase FemA (P0A0A5)
- Staphylococcus aureus (strain COL): femA, Aminoacyltransferase FemA (Q5HG45)
- Staphylococcus aureus (strain MRSA252): femA, Aminoacyltransferase FemA (Q6GH31)
- Staphylococcus aureus (strain MSSA476): femA, Aminoacyltransferase FemA (Q6G9I5)
- Staphylococcus aureus (strain MW2): femA, Aminoacyltransferase FemA (P0A0A4)
- Staphylococcus aureus (strain Mu50 / ATCC 700699): femA, Aminoacyltransferase FemA (Q99UA7)
- Staphylococcus aureus (strain N315): femA, Aminoacyltransferase FemA (Q7A5R3)
- Staphylococcus aureus (strain bovine RF122 / ET3-1): femA, Aminoacyltransferase FemA (Q2YXZ5)
- Staphylococcus epidermidis: femA, Aminoacyltransferase FemA (P95734)
- Staphylococcus epidermidis (strain ATCC 12228 / FDA PCI 1200): femA, Aminoacyltransferase FemA (Q8CPA9)
- Staphylococcus epidermidis (strain ATCC 35984 / DSM 28319 / BCRC 17069 / CCUG 31568 / BM 3577 / RP62A): femA, Aminoacyltransferase FemA (Q5HPG6)

Literature: PMID:15228543, PMID:12176388
